Compound: 2-(Acetamidomethylene)succinate
KEGG compound C01215
Also called: 2-(Acetamidomethylidene)succinate

## Properties
Formula: C7H9NO5
Exact mass: 187.0481
Mol weight: 187.15

## Reactions
2-(Acetamidomethylene)succinate + 2 H2O <=> Acetate + Succinate semialdehyde + Ammonia + CO2 (R01649, EC 3.5.1.29)
3-Hydroxy-2-methylpyridine-5-carboxylate + Oxygen + NADH + H+ <=> 2-(Acetamidomethylene)succinate + NAD+ (R03385, EC 1.14.13.242)
3-Hydroxy-2-methylpyridine-5-carboxylate + Oxygen + NADPH + H+ <=> 2-(Acetamidomethylene)succinate + NADP+ (R03386, EC 1.14.13.242)

## Pathways
Vitamin B6 metabolism (map00750)
Microbial metabolism in diverse environments (map01120)

## Cross-references
PubChem: 4437
ChEBI: 16253
J-GLOBAL: J2.371.437J
